A compound

## Properties
* Formula: C26H29NO2
* Exact mass: 387.2198
* Mol weight: 387.51

## Reactions
* Tamoxifen + NADPH + Oxygen + H+ <=> this compound + NADP+ + H2O (R08267, EC 1.14.14.1, 1.14.14.-)
* this compound <=> Endoxifen (R08269, EC 1.14.14.-)

## Pathways
* Drug metabolism - cytochrome P450 (map00982)

The compound described above: Hydroxytamoxifen
KEGG compound C05011
Also called: 4-Hydroxytamoxifen

## Cross-references
* CAS: 68047-06-3
* PubChem: 7494
* ChEBI: 44616
* PDB-CCD: OHT[PDBj]
* J-GLOBAL: J370.403C
